MNXR171611: reaction in the MetaNetX namespace

Reaction: 2 reduced [NADPH--hemoprotein reductase] (MNXM1090405) + kaempferol (MNXM1672) + 2 O2 (MNXM735438) = 2 oxidized [NADPH--hemoprotein reductase] (MNXM1090406) + myricetin (MNXM1936) + 2 H2O (WATER)
Not balanced or not checked.
Compounds:
- reduced [NADPH--hemoprotein reductase] (MNXM1090405; rheaG:11964)
- kaempferol (MNXM1672; chebi:58573), C15H9O6, charge -1, SMILES O=C1C([O-])=C(C2=CC=C(O)C=C2)OC2=C1C(O)=CC(O)=C2
- O2 (MNXM735438; chebi:15379), O2, charge 0, SMILES O=O
- oxidized [NADPH--hemoprotein reductase] (MNXM1090406; rheaG:11965)
- myricetin (MNXM1936; chebi:58395), C15H9O8, charge -1, SMILES O=C1C([O-])=C(C2=CC(O)=C(O)C(O)=C2)OC2=C1C(O)=CC(O)=C2
- H2O (WATER; mnx:WATER), H2O, charge 0, SMILES [H]O[H]

The same reaction in each source database:
- Rhea 61120: kaempferol + 2 reduced [NADPH--hemoprotein reductase] + 2 O2 = myricetin + 2 oxidized [NADPH--hemoprotein reductase] + 2 H2O + 2 H(+)
